Major metabolic pathways at work within cancer cells
Insights into Metabolic Reprogramming in Tumor Evolution and Therapy. Ching-Feng Chiu, et al. Cancers (Basel). 2024 Oct;16(20). PMC11506062, F2

An overview of the major metabolic pathways at work within cancer cells. Cell survival, growth, and proliferation require glucose to generate ATP, lipids, and amino acids through glycolysis, alongside other downstream reactions and pathways, including the pentose phosphate pathway, glutaminolysis, lipid synthesis, and branched-chain amino acid (BCAA) metabolism. The Warburg effect, characterized by increased glucose uptake and lactate production despite adequate oxygen, highlights metabolic reprogramming, supporting rapid tumor growth and survival even under oxidative conditions. The mTOR signaling pathway regulates cell growth, proliferation, survival, and cytoskeletal organization in response to insulin, growth factors, and other metabolic and cellular cues. Additionally, p53 plays an important role in promoting ATP production, facilitating citric acid cycle (also referred to as the TCA cycle or Krebs cycle) and glutamate synthesis, while regulating glycolysis and lipid synthesis. Dysregulation of mTOR signaling and p53 has been implicated in numerous diseases, including cancer and metabolic disorders. Moreover, the metabolic processes of cancer cells operate in distinct ways depending on the availability of nutrients. In situations where nutrients are abundant (nutrient-replete conditions), there is a focus on nucleotide production, lipid generation, and the utilization of glutamine. Conversely, under nutrient-deprived conditions, cancer cells favor fatty acid oxidation, acetate breakdown, the utilization of BCAAs, and glutaminolysis related to macropinocytosis and autophagy. Understanding the metabolic adaptations of cancer cells to diverse nutrient environmental conditions is vital for developing targeted therapies to combat disease progression. Abbreviations: Pentose phosphate pathway. glucose-6-phosphate dehydrogenase (G6PD); Ribulose 5-phosphate (Ribulose-5P); Xylulose 5-phosphate (Xylulose-5P); Ribose 5-phosphate (Ribose-5P); Glyceraldehyde 3-phosphate (G3P); Sedoheptulose 7-phosphate (sedoheptulose-7P); Transaldolase (TALDO); Erythrose 4-phosphate (Erythrose-4P); Fructose 6-phosphate (Fructose 6-p). Glycolysis. glucose-6-phosphate dehydrogenase (G6PD); Fructose 6-phosphate (Fructose 6-p); Fructose 1,6-biphosphate (Fructose 1,6-biP); Fructose 2,6-biphosphate (Fructose 2,6-biP); Glyceraldehyde 3-phosphate (GA3P); Dihydroxyacetone phosphate (DHAP); Glyceraldehyde-3-phosphate dehydrogenase (GAPDH); Phosphoglycerate mutase (PGAM); Pyruvate kinase M2 (PKM2); Lactate dehydrogenase (LDH). mTOR pathway. Phosphatidylinositol-3 kinase (PI3K); Protein kinase B (AKT); Rat sarcoma (Ras); Rapidly Accelerated Fibrosarcoma (Raf); Mitogen-Activated Protein Kinase (MEK); Extracellular Signal-Regulated Kinase (ERK); p90 Ribosomal S6 Kinase (RSK); Tuberous Sclerosis Complex1/2 (TSC1/2); Ras Homolog Enriched in Brain (Rheb); Guanosine Triphosphate (GTP); Ras-related GTP binding A/B (Rag A/B); Ras-related GTP binding C/D (Rag C/D); Guanosine Diphosphate (GDP); mammalian target of rapamycin (mTOR); Hypoxia-Inducible Factor 1 (HIF-1). branched-chain amino acid (BCAA). α-ketoglutarate (α-KG); glutamine (Gln); glutamate (Glu); Branched-chain Aminotransferases (BCAT); 3-hydroxy-3-methyl-glutaryl-CoA (HMG-CoA); α-ketoisocaproate (KIC); branched-chain amino acid Aminotransferase (BCAT). Glutaminolysis. glutaminase (GLS); Glutamate Dehydrogenase (GLUD); Sodium-Dependent Neutral Amino Acid Transporter (SLC1A5). Lipid Synthesis. 3-hydroxyl3-methyl-glutaryl-coenzyme A reductase (HMG-CoA); Acetyl-CoA Carboxylase (ACACA); fatty acid synthase (FASN); 3-hydroxy-3-methylglutaryl-CoA Reductase (HMGCR); Farnesyl Pyrophosphate (FPP); Stearoyl-Coa Desaturase (SCD); Monounsaturated Fatty Acid (MUFA); Polyunsaturated Fatty Acid (PUFA)

Automatic matches of the figure's words to Homo sapiens gene names (unchecked): TKT, MTOR, G6PD, TIGAR, GAPDH, ENO1, ACSS2, GLS2, SLC7A5, RHEB, ACACA, FASN, SCD, HMGCR
